galactose-1-phosphate uridylyltransferase (Galactose-1-phosphate uridylyltransferase, galT, UniProt P09148)

Organism: Escherichia coli K-12
EC: 2.7.7.12
Copies in the complex: 2

Function:
Involved in UDP-glucose:hexose-1-phosphate uridylyltransferase activity. UDP-glucose + alpha-D-galactose 1-phosphate = alpha-D-glucose 1-phosphate + UDP-galactose.

Reactions catalysed:
α-D-glucose-1-phosphate + UDP-galactose => Uridine diphosphate glucose + Galactose 1-phosphate